Organism: Caenorhabditis elegans
Assembly: Heterodimer

Components:
1. sep-1 (Separin homolog sep-1, UniProt G5ED39), 1 copy
2. ify-1 (Securin-like protein, UniProt Q18235), 1 copy

EC: 3.4.22.49
PDB structures: 5mz6
EMDB maps: EMD-3583, EMD-3584
Evidence: physical interaction evidence used in manual assertion (ECO:0000353); intact:EBI-4324714
References: PMID 27249343, PMID 12498686

Complex: Separase-Securin complex
Complex Portal accession: CPX-1411
Also called: Separase-securin complex

Regulates the metaphase-to-anaphase transition during cell cycle progression, playing a role in control of the metaphase-anaphase transition and anaphase onset. Complex formation both activates and inhibits the protease activity of separase/sep-1 which is responsible for cleaving the scc-1 (Q19325) subunit of the cohesin ring that holds sister chromatids together during mitosis. Securin/ify-1 appears to ensure that separase adopts its proper fold required for proteolytic activity and also promotes subcellular localization of separase to the nucleus. Securin is degraded via ubiquitylation by the anaphase-promoting complex enabling separase to become fully active.

Properties: Closed complex globular conformation composed of two lobes connected by a thin linker, with a large central cavity. The larger lobe is approximately 93.5 kDa, and the smaller lobe is approximately 80.5 kDa. Molecular mass: 174 kDa

Gene Ontology: cysteine-type endopeptidase activity (GO:0004197); separase-securin complex (GO:1990520); maintenance of mitotic sister chromatid cohesion (GO:0034088); maintenance of meiotic sister chromatid cohesion (GO:0034090)